GlmR regulon
Shewanella pealeana ATCC 700345, RegPrecise 3

Biological process: Lipopolysaccharide biosynthesis
Effector: Glucosamine-6-phosphate
Regulator family: DeoR
Regulator locus tag: Spea_4235
Regulog: GlmR - Shewanellaceae
Regulator type: Transcription factor
Regulation mode: repressor
Size: 2 genes in 1 operons
Method: comparative genomics reconstruction; positions are relative to the first gene's start codon

Regulated operons:
Operon glmR-glmS
  Site: ATCTTTCGAACCGAAACTT at 4 (score 6.2)
  glmR (Spea_4235): Transcriptional regulator of glmS gene, DeoR family
  glmS (Spea_4234): Glucosamine--fructose-6-phosphate aminotransferase [isomerizing] (EC 2.6.1.16)
